Zinc finger protein 264 (gene Zfp264, UniProt A6MHW2, BMDBP01809)

Organism: Bos taurus
Type: enzyme
General function: Involved in nucleic acid binding

Associated metabolites
trans-Aconitic acid; Zinc